Figure summarizes the potential diet—epigenetic axis in T1DM development
The Interplay Between Diet and the Epigenome in the Pathogenesis of Type-1 Diabetes. Amira Kohil, et al. Front Nutr. 2020;7:612115. PMC7876257, F1

The figure summarizes the potential diet—epigenetic axis in T1DM development. The intake of unhealthy diet may lead to T1DM development through epigenetic modifications (DNA methylation, miRNA, and histone modifications). Diet nutrients can contribute to the hypermethylation and subsequent downregulation of IRS-2 leading to insulin deficiency. In addition, diet can contribute to the up- and down-regulation of certain miRNAs activates NF-kB pathway and the activation of the inflammatory response. The role of histone modification in T1DM is explicated mainly through elevating the expression of H3K9Ac and H4 in the promoter region of Foxp3. Finally, unhealthy diet affects the gut microbiota and its metabolites, such as SCFA. The failure of SCFA binding to the free fatty acid receptors 2/3 (FFAR2 and FFAR3) due to its absence or reduction, leads to the activation of histone deacetylase (HDAC1, HDAC3) and the inflammatory cascade that contribute to β-cell depletion and T1DM development (Created using Biorender.com).

Possible Homo sapiens genes, matched automatically to the figure's text: MAP2K4, FFAR3, FFAR2
Possible Mus musculus genes, matched automatically to the figure's text: H41, Map2k4, Ffar3, Ffar2
